a peptidoglycan internal segment with (L-alanyl-gamma-D-glutamyl-meso-2,6-diaminopimelate) tripeptide (cpd44912) in ModelSEED biochemistry

formula C34H52N6O20R2, charge -2; SMILES *O[C@@H]1O[C@H](CO)[C@@H](O[C@@H]2O[C@H](CO)[C@@H](O*)[C@H](O)[C@H]2NC(C)=O)[C@H](O[C@H](C)C(=O)N[C@@H](C)C(=O)N[C@H](CCC(=O)N[C@@H](CCC[C@@H]([NH3+])C(=O)[O-])C(=O)[O-])C(=O)[O-])[C@H]1NC(C)=O

Synonyms: a peptidoglycan with (L-alanyl-gamma-D-glutamyl-meso-2,6-diaminopimelate) tripeptide

MetaCyc A-PEPTIDOGLYCAN-MDAP-TRIPEPTIDE

Formed in:
- H2O + peptidoglycan tripeptide-Lpp crosslink <=> a peptidoglycan internal segment with (L-alanyl-gamma-D-glutamyl-meso-2,6-diaminopimelate) tripeptide + a murein lipoprotein (rxn57426)
- H2O + a peptidoglycan internal segment with (L-alanyl-gamma-D-glutamyl-meso-2,6-diaminopimeloyl-D-glycine) tetrapeptide <=> Glycine + a peptidoglycan internal segment with (L-alanyl-gamma-D-glutamyl-meso-2,6-diaminopimelate) tripeptide (rxn57521)
- H2O + peptidoglycan DAP-DAP crosslink <=> CPD-17931 + a peptidoglycan internal segment with (L-alanyl-gamma-D-glutamyl-meso-2,6-diaminopimelate) tripeptide (rxn59852)
Consumed in:
- CPD-17926 + a peptidoglycan internal segment with (L-alanyl-gamma-D-glutamyl-meso-2,6-diaminopimelate) tripeptide <=> D-Alanine + a nascent peptidoglycan with L,D cross links (containing meso-diaminopimelate and no D-alanine) (rxn60175)